Pathway: tetrahydrofolate interconversion
Organism: Streptococcus thermophilus

Class: One-carbon metabolism

Member: Bifunctional protein FolD, gene folD, UniProt P96050, EC 1.5.1.5, 3.5.4.9
  (6R)-5,10-methylene-5,6,7,8-tetrahydrofolate + NADP(+) = (6R)-5,10-methenyltetrahydrofolate + NADPH [RHEA:22812]
  (6R)-5,10-methenyltetrahydrofolate + H2O = (6R)-10-formyltetrahydrofolate + H(+) [RHEA:23700]
  Function: Catalyzes the oxidation of 5,10-methylenetetrahydrofolate to 5,10-methenyltetrahydrofolate and then the hydrolysis of 5,10-methenyltetrahydrofolate to 10-formyltetrahydrofolate.
  Evidence for the pathway: by sequence model
